MNXR147453: RCH2NH2:oxygen oxidoreductase(deaminating)(flavin-containing)

Reaction: an aldehyde + NH4(+) + H2O2 = RCH2NH2 + O2 + H2O
Not balanced or not checked.
Compounds:
- an aldehyde (MNXM277; chebi:17478), CHO*, charge 0, SMILES [*]C=O
- NH4(+) (MNXM729302; chebi:28938), H4N, charge 1, SMILES [H][N+]([H])([H])[H]
- H2O2 (MNXM732620; chebi:16240), H2O2, charge 0, SMILES [H]OO[H]
- RCH2NH2 (MNXM730121; seedM:cpd11660), CH5N*, charge 1, SMILES [*]C([H])([H])[N+]([H])([H])[H]
- O2 (MNXM735438; chebi:15379), O2, charge 0, SMILES O=O
- H2O (WATER; mnx:WATER), H2O, charge 0, SMILES [H]O[H]
EC numbers: 1.4.3.21 (primary-amine oxidase); 1.4.3.4 (monoamine oxidase)

The same reaction in each source database:
- ModelSEED rxn06056 (RCH2NH2:oxygen oxidoreductase(deaminating)(flavin-containing); R01853; RCH2NH2:oxygen oxidoreductase (deaminating) (copper-containing)): H2O + O2 + RCH2NH2 = NH3 + H2O2 + RCHO
